MNXR196459: O-fucosylpeptide 3-beta-N-acetylglucosaminyltransferase

Reaction: UDP (MNXM1102128) + a [protein with EGF-like domain]-3-O-[N-acteyl-beta-D-glucosaminyl-(1->3)-alpha-L-fucosyl]-(L-serine/L-threonine) (MNXM1562862) + H(+) (MNXM1) = UDP-N-acetyl-alpha-D-glucosamine (MNXM1104529) + a [protein with EGF-like domain]-3-O-alpha-L-fucosy-(L-serine/L-threonine) (MNXM1562860)
Mass and charge balanced.
Compounds:
- UDP (MNXM1102128; chebi:58223), C9H11N2O12P2, charge -3, SMILES O=C1C=CN([C@@H]2O[C@H](COP(=O)([O-])OP(=O)([O-])[O-])[C@@H](O)[C@H]2O)C(=O)N1
- a [protein with EGF-like domain]-3-O-[N-acteyl-beta-D-glucosaminyl-(1->3)-alpha-L-fucosyl]-(L-serine/L-threonine) (MNXM1562862; metacycM:EGF-Domain-Protein-GlcNAC-beta13-Fuc-Ser-Thr), C17H27N2O11*3, charge 0, SMILES [*]N[C@H](C([*])=O)C([*])O[C@@H]1O[C@@H](C)[C@@H](O)[C@@H](O[C@H]2O[C@H](CO)[C@@H](O)[C@H](O)[C@H]2NC(C)=O)[C@@H]1O
- H(+) (MNXM1; mnx:PROTON), H, charge 1, SMILES [H+]
- UDP-N-acetyl-alpha-D-glucosamine (MNXM1104529; chebi:57705), C17H25N3O17P2, charge -2, SMILES CC(=O)N[C@H]1[C@@H](OP(=O)([O-])OP(=O)([O-])OC[C@H]2O[C@@H](N3C=CC(=O)NC3=O)[C@H](O)[C@@H]2O)O[C@H](CO)[C@@H](O)[C@@H]1O
- a [protein with EGF-like domain]-3-O-alpha-L-fucosy-(L-serine/L-threonine) (MNXM1562860; metacycM:EGF-Domain-Protein-Fuc-Ser-Thr), C9H14NO6*3, charge 0, SMILES [*]N[C@H](C([*])=O)C([*])O[C@@H]1O[C@@H](C)[C@@H](O)[C@@H](O)[C@@H]1O
EC numbers: 2.4.1.222 (O-fucosylpeptide 3-beta-N-acetylglucosaminyltransferase)

The same reaction in each source database:
- MetaCyc 2.4.1.222-RXN: UDP-N-acetyl-alpha-D-glucosamine + a [protein with EGF-like domain]-3-O-alpha-L-fucosy-(L-serine/L-threonine) => UDP + a [protein with EGF-like domain]-3-O-[N-acteyl-beta-D-glucosaminyl-(1->3)-alpha-L-fucosyl]-(L-serine/L-threonine) + H+
